Ibuprofen
Pimephales promelas, Comparative Toxicogenomics Database, MeSH D007052

Ibuprofen results in increased expression of mRNA:
- ABCE1, ADGRG11, ADGRL4, ADPRS, ALOX12, AMDHD2, ANKIB1B, ANP32E, ARHGAP33, ARPIN, ASCL1A, BAHCC1, BLM, CALB1, CAMK2D2, CBL, CCDC149A, CCDC177, CCL19A.1, CCL19B, CHCHD3B, CHGA, CHRNA1, CHRNB4, CNNM2A, COL9A1B, COQ7, CORO2A, COX14, CPEB1A, CRATB, CTNNA2, CTSD, DENND3A, DIO2, DMBX1A, DNAH9L, DNM3A, DPH1, DUSP23A, DVL1B, EIF2S1A, ENPP5, ERBB3A, ETNK1, FGD4A, FLAD1, FOXB1A, FOXP3A, FSCN1B, GB, GDA, GDPD5B, GIT2B, GNG13B, GOLIM4A, GOLT1BB, GPR135, GRAMD1C, GRIA3B, GRM1A, HAPLN1A, HOXA1A, HOXB3A, HTR1AB, HTRA3A, IGF2R, IP6K1, ISG15, ISOC1, ITPRIPL2, KANK2, KCNG2, KIF21B, KIF26A, KIF26BA, KLC2, KLHL4, LARGE2, LGMN, LPCAT2, LRCH1, LRRTM1, MAP3K10, MCAT, MCCC2, METTL22, MKKS, MKLN1, MRPS23, MRPS5, MSRA, MSTNB, MTBL, MTOR, MYO9B, MYT1A, NACC1, NFIA, NIBAN1A, NKD1, NLGN4XA, NLK2, NOC4L, NOTUM1A, NOVA2, NXPH3, PCDH1G9, PDZK1, PGLYRP5, PITX1, PKHD1L1, PKN1B, PLA1A, PLEKHG7, POU3F2A, PREP, PRG4A, PRKRA, PSME1, PTK6A, RAD9A, RARS2, REEP3B, REPS1, RFX4, RPZ4, RSPH14, SCRN2, SCUBE2, SDCBP, SEC24C, SEC61A1, SEMA4E, SETD3, SHKBP1, SID4, SKA1, SLC16A10, SLC1A1, SLC22A18, SLC39A1, SLC6A8, SMPD5, SOX10, SPATA18, SPSB3A, SRSF2A, ST3GAL2, ST8SIA4 (PMID 28201806)
- STPG2, SWT1, SYN2B, SYNGR2A, TBC1D2, TICAM1, TMEM163A, TMEM229A, TRAF3IP1, TRIM35-27, TRPV1, TSC22D1, TSGA10, UBAC2, UBR4, UNC93B1, WDR13, XPOT, XRCC4, ZBTB25, ZC3H10, ZEB2B, ZMP:0000001088, ZNF384A, ZNF410, ZUFSP (PMID 28201806)

Ibuprofen results in decreased expression of mRNA:
- AMH, ANGPTL4, ANKRD13D, ATP1A1B, AVD, BPGM, CALD1B, CCDC178, CCN4A, CCNE1, CCNI, CHPT1, CLDN11A, CLEC14A, COL1A1B, CXCL12A, DOK1B, ERCC6, FBXO22, FILIP1L, FLOT1B, FOXL2, GNGT1, GNMT, GRIK1A, IER5, KERA, KMT5AB, LACTB, LAMB1A, LIN9, LPL, MPZ, NID1A, PCYT2, PERP, PGPEP1, PLEKHA1A, PLEKHG5A, POMCA, PRKAR2AA, SH2D3CA, SLC25A39, SLC7A10A, SMAD6B, SOX11A, SYT4, TAGLN, TCAP, TMED9, TMEM119B, TNFRSF19, TTC9, VSTM4A (PMID 28201806)
